Miller Dieker syndrome
Organism: Homo sapiens
Source: DisGeNet, disease

Members (5):
DCX, HIC1, MNT, PAFAH1B1, YWHAE